CTLA4 inhibits T-cell activation by acting as a decoy receptor for CD86 (Human).
GO-CAM causal activity model. Organism: Homo sapiens.

Activities in causal order:
1. receptor decoy activity, enabled by CTLA4 [direct assay: PMID 11279501]
   input: CD86 [PMID 11279501]
   occurs in: plasma membrane [PMID 28484017]
   part of: negative regulation of T cell receptor signaling pathway (part of negative regulation of T cell activation) [PMID 11279501]
   directly negatively regulates (-) step 2 (CD86 receptor ligand activity) [direct assay: PMID 11279501]
2. receptor ligand activity, enabled by CD86 [direct assay: PMID 12196291]
   input: CD28 [PMID 12196291]
   occurs in: plasma membrane (part of professional antigen presenting cell) [PMID 7694363]
   part of: positive regulation of T cell receptor signaling pathway [PMID 12196291]
   directly positively regulates (+) step 3 (CD28 transmembrane signaling receptor activity) [direct assay: PMID 12196291]
3. transmembrane signaling receptor activity, enabled by CD28 [direct assay: PMID 12196291]
   input: T cell receptor complex [PMID 12196291]
   occurs in: plasma membrane (part of CD4-positive, alpha-beta T cell) [PMID 35397202]
   part of: positive regulation of T cell receptor signaling pathway [PMID 12196291, PMID 1650475]
   directly positively regulates (+) step 5 (alpha-beta T cell receptor complex MHC class II receptor activity) [direct assay: PMID 12196291]
4. peptide antigen binding, enabled by MHC class II protein complex [direct assay: PMID 21502329]
   occurs in: plasma membrane (part of professional antigen presenting cell) [PMID 18305173]
   part of: antigen processing and presentation of exogenous peptide antigen via MHC class II [PMID 32341563]
   directly positively regulates (+) step 5 (alpha-beta T cell receptor complex MHC class II receptor activity) [direct assay: PMID 21502329]
5. MHC class II receptor activity, enabled by alpha-beta T cell receptor complex (made of CD247, CD3D, CD3E, CD3G, TRAC, TRB) [direct assay: PMID 1323144]
   occurs in: plasma membrane (part of T cell) [PMID 11390434]
   part of: T cell receptor signaling pathway [PMID 1323144]
   directly positively regulates (+) step 6 (CD4 coreceptor activity) [direct assay: PMID 1323144]
6. coreceptor activity, enabled by CD4 [direct assay: PMID 2823150]
   input: LCK [PMID 12517957]
   occurs in: plasma membrane (part of CD4-positive, alpha-beta T cell) [PMID 19333378, PMID 2823150]
   part of: T cell receptor signaling pathway [PMID 2823150]

Gene products: CD247, CD28, CD3D, CD3E, CD3G, CD4, CD86, CTLA4, LCK, TRAC, TRB